RHEA:22616: sulochrin oxidase [(-)-bisdechlorogeodin-forming]

Enzyme classification: EC 1.21.3.5, sulochrin oxidase [(-)-bisdechlorogeodin-forming]
Equation: 2 sulochrin + O2 + 2 H(+) = 2 (2R)-bisdechlorogeodin + 2 H2O
Left side:
- 2 x sulochrin [sulochrin(1−)]: CHEBI:77639; formula C17H15O7, charge -1; SMILES COC(=O)c1cc(O)cc(OC)c1C(=O)c1c([O-])cc(C)cc1O
- 2 x H(+) [hydron]: CHEBI:15378; formula H, charge 1; SMILES [H+]
- O2 [dioxygen]: CHEBI:15379; formula O2, charge 0; SMILES O=O
Right side:
- 2 x (2R)-bisdechlorogeodin [(−)-bisdechlorogeodin]: CHEBI:15391; formula C17H14O7, charge 0; SMILES COC(=O)C1=CC(=O)C=C(OC)[C@]12Oc1cc(C)cc(O)c1C2=O
- 2 x H2O [water]: CHEBI:15377; formula H2O, charge 0; SMILES O
Reaction SMILES (left to right): COC(=O)C1=CC(O)=CC(OC)=C1C(=O)C1=C(O)C=C(C)C=C1[O-].COC(=O)C1=CC(O)=CC(OC)=C1C(=O)C1=C(O)C=C(C)C=C1[O-].O=O.[H+].[H+]>>COC(=O)C1=CC(=O)C=C(OC)[C@]12OC1=C\C(C)=C/C(O)=C\1C2=O.COC(=O)C1=CC(=O)C=C(OC)[C@]12OC1=C\C(C)=C/C(O)=C\1C2=O.[H]O[H].[H]O[H]
Status: approved, chemically balanced.
Gene Ontology function: GO:0047065 sulochrin oxidase [(-)-bisdechlorogeodin-forming] activity
Cross-references: MetaCyc 1.10.3.8-RXN; KEGG R00061

Literature: PMID:7049104
